RHEA:53912: butanoyl-CoA + L-lysyl-[protein] = N(6)-butanoyl-L-lysyl-[protein] + CoA + H(+)

Left side:
- butanoyl-CoA [butyryl-CoA(4−)]: CHEBI:57371; formula C25H38N7O17P3S, charge -4; SMILES CCCC(=O)SCCNC(=O)CCNC(=O)[C@H](O)C(C)(C)COP(=O)([O-])OP(=O)([O-])OC[C@H]1O[C@@H](n2cnc3c(N)ncnc32)[C@H](O)[C@@H]1OP(=O)([O-])[O-]
- L-lysyl-[protein]: GENERIC:9752; reactive part L-lysine residue (CHEBI:29969)
Right side:
- N(6)-butanoyl-L-lysyl-[protein]: GENERIC:13708; reactive part N(6)-butanoyl-L-lysine residue (CHEBI:137955)
- CoA [coenzyme A(4−)]: CHEBI:57287; formula C21H32N7O16P3S, charge -4; SMILES CC(C)(COP(=O)([O-])OP(=O)([O-])OC[C@H]1O[C@@H](n2cnc3c(N)ncnc32)[C@H](O)[C@@H]1OP(=O)([O-])[O-])[C@@H](O)C(=O)NCCC(=O)NCCS
- H(+) [hydron]: CHEBI:15378; formula H, charge 1; SMILES [H+]
Reaction SMILES (left to right): CCCC(=O)SCCNC(=O)CCNC(=O)[C@H](O)C(C)(C)COP(=O)([O-])OP(=O)([O-])OC[C@H]1O[C@@H](N2C=NC3=C2N=CN=C3N)[C@H](O)[C@@H]1OP(=O)([O-])[O-].*N[C@@H](CCCC[NH3+])C(*)=O>>*N[C@@H](CCCCNC(=O)CCC)C(*)=O.CC(C)(COP(=O)([O-])OP(=O)([O-])OC[C@H]1O[C@@H](N2C=NC3=C2N=CN=C3N)[C@H](O)[C@@H]1OP(=O)([O-])[O-])[C@@H](O)C(=O)NCCC(=O)NCCS.[H+]
Status: approved, chemically balanced.
Gene Ontology function: GO:0140065 peptide butyryltransferase activity
Specific form of: an acyl-CoA + L-lysyl-[protein] = N(6)-acyl-L-lysyl-[protein] + CoA + H(+) (RHEA:53916)

Enzymes curated in Swiss-Prot (4 proteins, 2 organisms):
- Homo sapiens (Human): EP300, Histone acetyltransferase p300 (Q09472; by similarity); KAT2A, Histone acetyltransferase KAT2A (Q92830; physiological direction left-to-right; experimental; PMID:37040526)
- Mus musculus (Mouse): Ep300, Histone acetyltransferase p300 (B2RWS6; experimental; PMID:27105113); Kat2a, Histone acetyltransferase KAT2A (Q9JHD2; physiological direction left-to-right; by similarity)

Literature: PMID:33313896, PMID:27105113
